Pathway figure: Heterologous Expression of Secondary Metabolite Genes in Trichoderma reesei for Waste Valorization
Paper: Heterologous Expression of Secondary Metabolite Genes in Trichoderma reesei for Waste Valorization. Mary L. Shenouda, et al. J Fungi (Basel). 2022 Apr;8(4):355. PMC9032437, F1

Caption: (A), the sorbicillin (sor) biosynthetic gene cluster in T. reesei, and known pathway to monomeric (1–3) and dimeric (4–5) sorbicillinoids; (B), compounds isolated from T. reesei QM6a·Δtmus53·Δpyr4·ΔsorBC and T. reesei QM6a·∆tmus53·∆sorBC·Ppdc·aspks1.
